MNXR195552: reaction in the MetaNetX namespace

Reaction: NADH + 9-cis-retinal + H(+) = 9-cis-retinol + NAD(+)
Mass and charge balanced.
Compounds:
- NADH (MNXM10; chebi:57945), C21H27N7O14P2, charge -2, SMILES NC(=O)C1=CN([C@@H]2O[C@H](COP(=O)([O-])OP(=O)([O-])OC[C@H]3O[C@@H](N4C=NC5=C4N=CN=C5N)[C@H](O)[C@@H]3O)[C@@H](O)[C@H]2O)C=CC1
- 9-cis-retinal (MNXM1364170; metacycM:CPD-13536), C20H28O, charge 0, SMILES CC1=C(/C=C/C(C)=C\C=C\C(C)=C/C=O)C(C)(C)CCC1
- H(+) (MNXM1; mnx:PROTON), H, charge 1, SMILES [H+]
- 9-cis-retinol (MNXM1363776; metacycM:CPD-13538), C20H30O, charge 0, SMILES CC1=C(/C=C/C(C)=C\C=C\C(C)=C/CO)C(C)(C)CCC1
- NAD(+) (MNXM8; chebi:57540), C21H26N7O14P2, charge -1, SMILES NC(=O)C1=CC=C[N+]([C@@H]2O[C@H](COP(=O)([O-])OP(=O)([O-])OC[C@H]3O[C@@H](N4C=NC5=C4N=CN=C5N)[C@H](O)[C@@H]3O)[C@@H](O)[C@H]2O)=C1
EC numbers: 1.1.1

The same reaction in each source database:
- MetaCyc RXN-12562: 9-cis-retinol + NAD+ => 9-cis-retinal + NADH + H+
